Category: Cavernous Hemangioma, Extracerebral
Organism: Homo sapiens
Source: DisGeNet, disease

Members (2):
1. CCM2, KRIT1